HcpR regulon
Bacteroides cellulosilyticus DSM 14838, RegPrecise 3

Biological process: Nitrosative stress response
Effector: Nitric oxide
Regulator family: CRP
Regulator locus tag: BACCELL_02846
Regulog: HcpR - Bacteroidaceae
Regulator type: Transcription factor
Regulation mode: activator
Size: 2 genes in 2 operons
Method: comparative genomics reconstruction; positions are relative to the first gene's start codon

Regulated operons:
Operon hcpR
  Site: TTGTCACGTATGTTACAC at -43 (score 5.7)
  hcpR (BACCELL_02846): Hcp transcriptional regulator HcpR, Crp family
Operon hcp
  Site: GTGTAACATACGTGACAA at -292 (score 5.7)
  hcp (BACCELL_02847): Hydroxylamine reductase (EC 1.7.-.-)
